# CSF3R
Organism: Homo sapiens
Protein name: Granulocyte colony-stimulating factor receptor

Receptors in cell-cell communication lists:
- CD244 (Natural killer cell receptor 2B4): listed by Cellinker (via LIANA)
- IGSF21 (Immunoglobulin superfamily member 21): listed by Cellinker (via LIANA)